MNXR177212: RXN-8390.c

Reaction: O-[S-(4Z)-hexadecenoylpantetheine-4'-phosphoryl]serine residue + Acceptor + 2 H2O = a reduced two electron carrier + O-(S-hexadecanoylpantetheine-4'-phosphoryl)-L-serine residue + O2
Not balanced or not checked.
Compounds:
- O-[S-(4Z)-hexadecenoylpantetheine-4'-phosphoryl]serine residue (MNXM11329; chebi:85919), C30H53N3O9PS*2, charge -1, SMILES [*]N[C@@H](COP(=O)([O-])OCC(C)(C)[C@@H](O)C(=O)NCCC(=O)NCCSC(=O)CC/C=C\CCCCCCCCCCC)C([*])=O
- Acceptor (MNXM8975; keggC:C00028)
- H2O (WATER; mnx:WATER), H2O, charge 0, SMILES [H]O[H]
- a reduced two electron carrier (MNXM36; metacycM:Donor-H2), H4*, charge 0, SMILES [H][*]([H])([H])[H]
- O-(S-hexadecanoylpantetheine-4'-phosphoryl)-L-serine residue (MNXM728537; chebi:78483), C30H55N3O9PS*2, charge -1, SMILES [*]N[C@@H](COP(=O)([O-])OCC(C)(C)[C@@H](O)C(=O)NCCC(=O)NCCSC(=O)CCCCCCCCCCCCCCC)C([*])=O
- O2 (MNXM735438; chebi:15379), O2, charge 0, SMILES O=O
EC numbers: 1.14.99.-

The same reaction in each source database:
- ModelSEED rxn24885 (RXN-8390.c): O2 + Palmitoyl-ACP + Donor-H2 = 2 H2O + Acceptor + Delta4-hexadecenoyl-ACPs
- ModelSEED rxn24886 (RXN-8390.d): O2 + Palmitoyl-ACP + Donor-H2 = 2 H2O + Acceptor + Delta4-hexadecenoyl-ACPs
